Automatic matches of the figure's words to Mus musculus gene names (unchecked): us, mn, Mtor, st

Caption: The mechanism of autophagy induction by SDT. ROS triggers mitochondria-apoptosis, which induces protective autophagy through the PINK/Parkin pathway in cancer therapy. SDT can inhibit chemotherapy sensitivity by ROS-induced ER stress, which activates autophagy in PI3K/AKT/mTOR pathway. Red arrow for cancer therapy, blue arrow for drug resistance in cancer therapy.
Paper: The crosstalk between sonodynamic therapy and autophagy in cancer. Yujie Zhang, et al. Front Pharmacol. 2022;13:961725. PMC9421066, F3
Pathway figure: Crosstalk between sonodynamic therapy and autophagy in cancer
